# (24R)-24-Methylcycloart-25-en-3-beta-ol
KEGG compound C11513

Properties
- Formula: C31H52O
- Exact mass: 440.4018
- Mol weight: 440.74

Reactions
- S-Adenosyl-L-methionine + Cycloartenol <=> S-Adenosyl-L-homocysteine + (24R)-24-Methylcycloart-25-en-3-beta-ol (R05760)

Classification
- Lipids > ST  Sterol lipids > ST01 Sterols > ST0110 Cycloartanols and derivatives

Cross-references
- PubChem: 13683
- ChEBI: 15576
- LIPIDMAPS: LMST01100010
- NIKKAJI: J2.774.834A
